Category: Golgi apparatus;Vesicles
Organism: Homo sapiens
Source: HPA subcellular, additional location

Members (25):
- ABCC4, AFTPH, DDX31, DHRS12, FSD1L, G2E3, GAPT, HELLS, KIAA1755, KLF5, LIG1, LITAF, LYN, MAF, MPLKIP, MSH6, PLAGL1, PLD1, PMF1, RABEP2, RPS12, SYNC, TFAP2D, TTC33, ZNF326